Reaction: Phenylacetamide + glyoxylate = Phenylacetyl-alpha-hydroxyglycine
Not balanced or not checked.
Compounds:
- Phenylacetamide (MNXM1137458; sabiorkM:32107)
- glyoxylate (MNXM69; chebi:36655), C2HO3, charge -1, SMILES O=CC(=O)[O-]
- Phenylacetyl-alpha-hydroxyglycine (MNXM1137459; sabiorkM:32108)

The same reaction in each source database:
- SABIO-RK: Phenylacetyl-alpha-hydroxyglycine = Glyoxylate + Phenylacetamide

Names: ureidoglycolate lyase
EC numbers: 4.3.2.3 (ureidoglycolate lyase)
Source identifiers: SABIO-RK 15747
MetaNetX MNXR195133
